Causal activity model. Organism: Xenopus laevis.

Other statements:
- calb2.L (located in Jacobson's organ) [immunodetection assay: PMID 38439531]
- s100z.L (located in olfactory epithelium) [immunodetection assay: PMID 38439531]

Gene products: calb2.L, s100z.L

Model: s100z and calb2 expression in amphibian olfactory system